MNXR154854: MNXR70450

Reaction: Barbiturate + NADH = uracil + NAD(+) + H2O
Not balanced or not checked.
Compounds:
- Barbiturate (MNXM1092596; biggM:barb)
- NADH (MNXM10; chebi:57945), C21H27N7O14P2, charge -2, SMILES NC(=O)C1=CN([C@@H]2O[C@H](COP(=O)([O-])OP(=O)([O-])OC[C@H]3O[C@@H](N4C=NC5=C4N=CN=C5N)[C@H](O)[C@@H]3O)[C@@H](O)[C@H]2O)C=CC1
- uracil (MNXM1368456; chebi:17568), C4H4N2O2, charge 0, SMILES O=C1C=CNC(=O)N1
- NAD(+) (MNXM8; chebi:57540), C21H26N7O14P2, charge -1, SMILES NC(=O)C1=CC=C[N+]([C@@H]2O[C@H](COP(=O)([O-])OP(=O)([O-])OC[C@H]3O[C@@H](N4C=NC5=C4N=CN=C5N)[C@H](O)[C@@H]3O)[C@@H](O)[C@H]2O)=C1
- H2O (WATER; mnx:WATER), H2O, charge 0, SMILES [H]O[H]

The same reaction in each source database:
- BiGG BARB (MNXR70450): H+ + Nicotinamide adenine dinucleotide - reduced + Barbiturate = H2O H2O + Nicotinamide adenine dinucleotide + Uracil
